Caption: Complete pyrene degradation pathway in M. vanbaalenii PYR-1 based on metabolite, genome, and proteome analyses. The prefix S indicates an enzymatic step. The pyrene metabolic intermediates are as follows: P1, pyrene cis-4,5-dihydrodiol; P2, 4,5-dihydroxypyrene; P3, phenanthrene-4,5-dicarboxylate; P4, phenanthrene-4-carboxylate; P5, cis-3,4-dihydroxyphenanthrene-4-carboxylate; P6, 3,4-dihydroxyphenanthrene; P7, 2-hydroxy-2H-benzo[h]chromene-2-carboxylate; P8, 1-hydroxy-2-naphthaldehyde; P9, 1-hydroxy-2-naphthoate; P10, trans-2′-carboxybenzalpyruvate; P11, 2-carboxylbenzaldehyde; P12, phthalate; P13, phthalate 3,4-dihydrodiol; P14, 3,4-dihydroxyphthalate; P15, proto- catechuate; P16, β-carboxy-cis,cis-muconate; P17, γ-carboxymuconolactone; P18, β-ketoadipate enol-lactone; P19, β-ketoadipate; P20, β-ketoadipyl-CoA; P21, pyrene cis-1,2-dihydrodiol; P22, 1,2-dihydroxypyrene; P23, 1-methoxy-2-hydroxypyrene; P24, 1-hydroxy-2-methoxypyrene; P25, 1,2-dimethoxypyrene. The abbreviations for metabolic intermediates identified in M. vanbaalenii PYR-1 are italicized.
Paper: Complete and Integrated Pyrene Degradation Pathway in Mycobacterium vanbaalenii PYR-1 Based on Systems Biology  . Seong-Jae Kim, et al. J Bacteriol. 2007 Jan;189(2):464-472. PMC1797382, FIG. 1
Pathway figure: Complete pyrene degradation pathway in M
